Pathway: AMP biosynthesis via salvage pathway
Organism: Eremothecium gossypii (strain ATCC 10895 / CBS 109.51 / FGSC 9923 / NRRL Y-1056) (Yeast) (Ashbya gossypii)

Class: Purine metabolism

Sub-pathway: AMP from adenine
Step 1 of 1: Adenine phosphoribosyltransferase, gene APT1 (AER325W), UniProt Q756E2, EC 2.4.2.7
  AMP + diphosphate = 5-phospho-alpha-D-ribose 1-diphosphate + adenine [RHEA:16609]
  Cofactors: Mg(2+)
  Location: Cytoplasm. Nucleus
